Organism: Mus musculus
Specific function: High affinity receptor for the C-C type chemokines CCL17/TARC and CCL22/MDC. The activity of this receptor is mediated by G(i) proteins which activate a phosphatidylinositol-calcium second messenger system. Could play a role in lipopolysaccharide (LPS)-induced endotoxic shock. In the CNS, could mediate hippocampal-neuron survival.
Domains: 7tm_1 (PF00001)

Pathways:
Chemokine signaling pathway (map04062); Cytokine-cytokine receptor interaction (map04060); Kaposi sarcoma-associated herpesvirus infection (map05167); Viral carcinogenesis (map05203); Viral protein interaction with cytokine and cytokine receptor (map04061)

Associated metabolites:
Lipopolysaccharide

Gene Ontology:
Biological process: immune response; cell chemotaxis; response to radiation; calcium-mediated signaling; homeostasis of number of cells; chemotaxis; elevation of cytosolic calcium ion concentration; neuron migration; inflammatory response; response to bacterium; response to antibiotic; positive regulation of positive chemotaxis; tolerance induction
Cellular component: external side of plasma membrane; neuronal cell body; plasma membrane; integral to membrane
Molecular function: C-C chemokine binding; C-C chemokine receptor activity

References:
PMID 15489334, PMID 8573157, PMID 9192769, PMID 10811868

Protein: C-C chemokine receptor type 4 (gene CCR4, UniProt P51680, HMDBP13777); also called C-C CKR-4, CC-CKR-4, CCR-4, CCR4